MNXR120908: chlorophyllide a hydrolase

Reaction: CO2 + 8-ethyl-12-methyl-3-vinylbacteriochlorophyllide d + methanol = chlorophyllide a + H2O
Mass and charge balanced.
Compounds:
- CO2 (MNXM13; chebi:16526), CO2, charge 0, SMILES O=C=O
- 8-ethyl-12-methyl-3-vinylbacteriochlorophyllide d (MNXM726002; metacycM:CPD-18841), C33H30MgN4O3, charge -2, SMILES C=CC1=C2C=C3C(C)=C(CC)C4=N3~[Mg]35N2C(=C1C)C=C1[C@@H](C)[C@H](CCC(=O)[O-])C(=N1~3)C1=C2C(=C(C)C(=C4)N25)C(=O)[CH-]1
- methanol (MNXM729799; chebi:17790), CH4O, charge 0, SMILES [H]OC([H])([H])[H]
- chlorophyllide a (MNXM735407; metacycM:CHLOROPHYLLIDE-A), C35H32MgN4O5, charge -2, SMILES C=CC1=C2C=C3C(C)=C(CC)C4=N3~[Mg]35N2C(=C1C)C=C1[C@@H](C)[C@H](CCC(=O)[O-])C(=N1~3)C1=C2C(=C(C)C(=C4)N25)C(=O)[C-]1C(=O)OC
- H2O (WATER; mnx:WATER), H2O, charge 0, SMILES [H]O[H]
EC numbers: 3.1.1.100 (chlorophyllide a hydrolase)

The same reaction in each source database:
- MetaCyc RXN-17429: chlorophyllide a + H2O => 8-ethyl-12-methyl-3-vinylbacteriochlorophyllide d + methanol + CO2
